DTTP biosynthesis in Nocardia farcinica (strain IFM 10152)

Class: Pyrimidine metabolism

Member: Thymidylate synthase, gene thyA (NFA_50220), UniProt Q5YPL7, EC 2.1.1.45
  dUMP + (6R)-5,10-methylene-5,6,7,8-tetrahydrofolate = 7,8-dihydrofolate + dTMP [RHEA:12104]
  Location: Cytoplasm
  Function: Catalyzes the reductive methylation of 2'-deoxyuridine-5'-monophosphate (dUMP) to 2'-deoxythymidine-5'-monophosphate (dTMP) while utilizing 5,10-methylenetetrahydrofolate (mTHF) as the methyl donor and reductant in the reaction, yielding dihydrofolate (DHF) as a by-product. This enzymatic reaction provides an intracellular de novo source of dTMP, an essential precursor for DNA biosynthesis.
  Evidence for the pathway: by sequence model
